SLC25A12
Type: protein
Organism: Homo sapiens
Identifier: O75746
Protein name: Electrogenic aspartate/glutamate antiporter SLC25A12, mitochondrial

Curated causal relations that act on it:
- calcium(2+) (small molecule) up-regulates the activity of SLC25A12 by chemical activation.
  Evidence (PMID 12084073; Homo sapiens): Aralar1 and citrin are members of the subfamily of calcium-binding mitochondrial carriers and correspond to two isoforms of the mitochondrial aspartate/glutamate carrier (AGC). These proteins are activated by Ca2+ acting on the external side of the inner mitochondrial membrane.